Reaction catalysed:
- an S-acylglutathione + H2O = a carboxylate + glutathione + H(+)
Rhea reactions: an S-acylglutathione + H2O = a carboxylate + glutathione + H(+) (RHEA:22708)

This is EC 3.1.2.7, glutathione thiolesterase.
Other names: glutathione thioesterase
Class: Hydrolases (EC 3.-.-.-) > Acting on ester bonds (EC 3.1.-.-) > Thiolester hydrolases (EC 3.1.2.-)
